Thermodynamics of the reactions of gly-X carboxypeptidase (EC 3.4.17.4), NIST TECRDB

N-benzoyl-L-tyrosine(aq) + H2O(l) = benzoic acid(aq) + L-tyrosine(aq)
  Rawitscher M.; Wadsv I.; Sturtevant J.M.; J. Am. Chem. Soc.; 83 3180 (1961). Method: calorimetry. Buffer: Tris (~ 0.04 mol dm-3) + HCl.
  - ΔH -8.85 kJ/mol, T 298.15 K, pH 7.05
  - ΔH -7.95 kJ/mol, T 298.15 K, pH 7.15
  - ΔH -8.12 kJ/mol, T 298.15 K, pH 7.50
  - ΔH -9.04 kJ/mol, T 298.15 K, pH 7.95
  - ΔH -9.08 kJ/mol, T 298.15 K, pH 8.05
N-benzoyl-L-tyrosylglycine(aq) + H2O(l) = N-benzoyl-L-tyrosine(aq) + glycine(aq)
  Rawitscher M.; Wadsv I.; Sturtevant J.M.; J. Am. Chem. Soc.; 83 3180 (1961). Method: calorimetry. Buffer: Tris (~ 0.04 mol dm-3) + HCl.
  - ΔH -5.0 kJ/mol, T 298.15 K, pH 7.0
  - ΔH -5.9 kJ/mol, T 298.15 K, pH 7.5
  - ΔH -6.2 kJ/mol, T 298.15 K, pH 8.0